Text mining of the figure suggests these Homo sapiens genes: LDHA, ACLY, PC, PSAT1, PHGDH

Caption: The cartoon summarizes intracellular pathways used by cancer cells to support increased citrate synthesis in mitochondria. This can occur through a serine pathway, where increased expression of phosphoglycerate dehydrogenase (PHGDH) creates a diversion from glycolysis. PSAT1 (phosphoserine aminotransferase) reaction requires conversion of glutamate into αKG (α-ketoglutarate) which can be then transported into mitochondria by oxoglutarate carrier (OGC) and support mitochondrial citrate synthesis through the reverse Krebs cycle. Lactate taken up through MCT1 (monocarboxylate transporter 1) is metabolized by lactate dehydrogenase-A (LDH-A) into pyruvate imported into mitochondria through MPC (mitochondrial pyruvate carrier) followed by Acetyl-CoA synthesis which can then join the Krebs cycle. Part of glutamine pool can be metabolized into glutamate and transported into mitochondria through AGC1 (aspartate-glutamate carrier isoform 1) followed by conversion into αKG. Released into the cytoplasm citrate is metabolized by ATP-citrate lyase (ACLY) and plays a central role in fatty acid synthesis.
Paper: Extracellular Citrate Fuels Cancer Cell Metabolism and Growth. Sebastian Haferkamp, et al. Front Cell Dev Biol. 2020;8:602476. PMC7793864, Figure 1
Pathway figure: Cartoon summarizes intracellular pathways used by cancer cells to support increased citrate synthesis in mitochondria
